Sis (MGI:MGI:1917233)
GO-CAM causal activity model. Organism: Mus musculus.

Other statements:
- Sis (located in brush border) [PMID 12150962]
- Sis (located in membrane (part of intestinal villus)) [PMID 17272516]